Organism: Lachnospira eligens ATCC 27750
EC: 1.1.1.267
Specific function: Catalyzes the NADP-dependent rearrangement and reduction of 1-deoxy-D-xylulose-5-phosphate (DXP) to 2-C-methyl-D-erythritol 4-phosphate (MEP).
Domains: DXP_redisom_C (PF08436), DXP_reductoisom (PF02670), DXPR_C (PF13288)

## Associated metabolites
2-C-Methyl-D-erythritol

## Pathways
Biosynthesis of secondary metabolites (map01110); isopentenyl diphosphate biosynthesis via DXP pathway; Terpenoid backbone biosynthesis (map00900)

## Gene Ontology
Biological process: terpenoid biosynthetic process; isopentenyl diphosphate biosynthetic process, methylerythritol 4-phosphate pathway
Molecular function: metal ion binding; NADPH binding; 1-deoxy-D-xylulose-5-phosphate reductoisomerase activity

## References
PMID 19321416

Protein: 1-deoxy-D-xylulose 5-phosphate reductoisomerase (gene DXR, UniProt C4Z5K1, HMDBP12197); also called DXP reductoisomerase, 1-deoxyxylulose-5-phosphate reductoisomerase, 2-C-methyl-D-erythritol 4-phosphate synthase